A lipid-related gene of Arabidopsis thaliana (LIPID MAPS Proteome Database).

Disruption Phenotype: Plants display lesion formation or plant death, and low contents of glucose, fructose, inositol, and threonic, succinic, fumaric, and malic acids. {ECO:0000269 PubMed:15584951}.
Function: Water channel required to facilitate the transport of water, diffusion of amino acids and/or peptides from the vacuolar compartment to the cytoplasm. Does not promote glycerol permeability. May play a role in the control of cell turgor and cell expansion. Its function is impaired by Hg(2+). May be involved in a vesicle-based metabolite routing through or between pre-vacuolar compartments and the central vacuole. Transports urea in yeast cells in a pH-independent manner. Transports H(2)O(2) in yeast cells. {ECO:0000269 PubMed:14576283, ECO:0000269 PubMed:15584951, ECO:0000269 PubMed:17105724, ECO:0000269 PubMed:8508761}.
Induction: By gibberellins.
Similarity: Belongs to the MIP/aquaporin (TC 1.A.8) family. TIP (TC 1.A.8.10) subfamily. {ECO:0000305}.
Subcellular Location: Vacuole membrane {ECO:0000269 PubMed:15584951}; Multi-pass membrane protein {ECO:0000269 PubMed:15584951}. Note=Tonoplast. Specifically located in the tonoplast of lytic or degradative vacuoles (LV) (By similarity). {ECO:0000250}.
Subunit: Interacts with cucumber mosaic virus (CMV) Protein 1a. {ECO:0000269 PubMed:17030879}.
Tissue Specificity: In all the vegetative organs, but not in seeds. Preferentially expressed in roots. {ECO:0000269 PubMed:8624437}.
Reactome pathways: Aquaporin-mediated transport; Cellular responses to stress; Detoxification of Reactive Oxygen Species; Passive transport by Aquaporins
GO function: urea transmembrane transporter activity (IGI); water channel activity (IDA)
GO process: hydrogen peroxide transmembrane transport (IDA); urea transmembrane transport (IGI); urea transport (IGI); water transport (IDA)
GO component: central vacuole (IDA); chloroplast envelope (IDA); integral component of membrane (IEA); plant-type vacuole membrane (IDA); protein storage vacuole (IDA); vacuolar membrane (IDA); vacuole (IDA)
Domains: Aquaporin-like; Major intrinsic protein; Major intrinsic protein, conserved site

This is GAMMA-TIP, aquaporin TIP1-1 (Arabidopsis thaliana).